# LIG4
Type: protein
Organism: Homo sapiens
Identifier: P49917
Protein name: DNA ligase 4

Curated causal relations that act on it:
- PRKDC (DNA-dependent protein kinase catalytic subunit) down-regulates LIG4 by phosphorylation at Ser668 (DVEFCVMsGTDSQPK), Thr650 (HLKAPNLtNVNKISN), Ser672 (CVMSGTDsQPKPDLE).
  Evidence (PMID 15194694; Homo sapiens): Using tandem mass spectrometry, we identified a dna-pk phosphorylation site at thr-650 in human lig4 and a potential second phosphorylation site at ser-668 or ser-672. Phosphorylation of lig4 per se was not required for lig4 dna end joining activity. Substitution of these amino acids with alanine, individually or in combination, led to changes in lig4 protein stability of mouse lig4. The phosphomimetic mutation s650d returned lig4 stability to that of the wild-type protein. Furthermore dna-pk was found to negatively regulate lig4 protein stability.